Complex: Flagellar export complex
Organism: Escherichia coli K-12
Complex Portal accession: CPX-5885
Also called: Bacterial flagellar type III Protein Export Apparatus complex

A type III protein export apparatus that transports the rod, hook and filament axial component proteins from the cytoplasm to the distal end of the growing flagellar structure. The transmembrane export gate (flhA, flhB, fliP, fliQ and fliR) acts as a proton-protein antiporter to couple an inward-directed proton translocation with an outward-directed protein export. fliH, fliI and fliJ form a cytoplasmic ATPase ring which hydrolyzes ATP to activate the export gate.

Properties: fliP, fliQ, and fliR form a pseudo-hexameric, right-handed helical assembly, with a central channel with a diameter of 1.5 nm. The fliP and fliQ components together structurally mimic the fliR subunit. fliO is required for its efficient assembly. flhA forms a nonameric ring structure through its C-terminal cytoplasmic domain creating an ion channel to conduct both H+ and Na+. fliH regulates the fliI oligomerization state of the fliI hexameric ring. This is further promoted by fliJ binding within the center of the ring and this single molecule may rotate within the fliI ring to promote ATP hydrolysis. The ATPase ring is associated with the basal body through interactions of fliH with flhA and a C ring protein fliN.

Gene Ontology: bacterial-type flagellum (GO:0009288); bacterial-type flagellum secretion apparatus (GO:0120102); type III protein secretion system complex (GO:0030257); protein secretion by the type III secretion system (GO:0030254); bacterial-type flagellum-dependent cell motility (GO:0071973); chemotaxis (GO:0006935)

Components:
fliP (Flagellar biosynthetic protein FliP, UniProt P0AC05), 5 copies
fliQ (Flagellar biosynthetic protein FliQ, UniProt P0AC07), 4 copies
fliO (Flagellar protein FliO, UniProt P22586)
fliH (Flagellar assembly protein FliH, UniProt P31068), 12 copies
fliR (Flagellar biosynthetic protein FliR, UniProt P33135), 1 copy
fliI (Flagellum-specific ATP synthase, UniProt P52612), 6 copies
fliJ (Flagellar FliJ protein, UniProt P52613), 1 copy
flhA (Flagellar biosynthesis protein FlhA, UniProt P76298), 9 copies
flhB (Flagellar biosynthetic protein FlhB, UniProt P76299)

EC: 7.1.2.2
Rhea reactions: RHEA:57720
Evidence: biological system reconstruction evidence based on inference from background scientific knowledge used in manual assertion (ECO:0005547)
References: PMID 21278755, PMID 26984495, PMID 29967543, PMID 31337100, PMID 29235079